MFF-DT (Homo sapiens): relations recorded in Comparative Toxicogenomics Database

MFF-DT is affected by aflatoxin B1 [PMID 32234424]; benzo[a]pyrene [PMID 32234424]; bisphenol A [PMID 31601247]; fulvestrant [PMID 31601247]; sodium arsenite [PMID 34032870].